UMP biosynthesis via salvage pathway in Streptococcus pneumoniae (strain 70585)

Class: Pyrimidine metabolism

Sub-pathway: UMP from uridine
Step 1 of 1: Uridine kinase, gene udk (SP70585_1258), UniProt C1C7H7, EC 2.7.1.48
  uridine + ATP = UMP + ADP + H(+) [RHEA:16825]
  cytidine + ATP = CMP + ADP + H(+) [RHEA:24674]
  Location: Cytoplasm
  Evidence for the pathway: by sequence model
